MNXR205675: reaction in the MetaNetX namespace

Reaction: (GlcNAc)7 (Man)3 (Asn)1 [side 1] = (GlcNAc)7 (Man)3 (Asn)1 [side 2]
Mass and charge balanced. Transport between compartments.
Compounds:
- (GlcNAc)7 (Man)3 (Asn)1 (MNXM1563765; vmhM:M01870), C25H39N5O29P5*3, charge 0, SMILES [*][C@@H]1O[C@H](COP(=O)(O)O[C@H]2[C@@H](O)[C@H]([*])O[C@@H]2COP(=O)(O)O[C@H]2[C@@H](O)[C@H]([*])O[C@@H]2COP(=O)(O)OP(=O)(O)OP(=O)(O)OC[C@H]2O[C@@H](N3C=NC4=C3N=C(N)NC4=O)[C@H](O)[C@@H]2O)[C@@H](O)[C@H]1O

The same reaction in each source database:
- VMH HMR_7330: (GlcNAc)7 (Man)3 (Asn)1 [Golgi] => (GlcNAc)7 (Man)3 (Asn)1 [extracellular]
